One subsystem of iAF987, a genome-scale metabolic model of Geobacter metallireducens GS-15: 1 reaction and 2 genes.

1. 4-hydroxy-benzyl alcohol transport via diffusion (extracellular to periplasm)
   4-Hydroxy-benzyl alcohol [extracellular space] ⇌ 4-Hydroxy-benzyl alcohol [periplasm]
   Genes: Gmet_1832 or Gmet_2727
   MetaNetX MNXR95007

Genes: Gmet_1832, Gmet_2727

Subsystem: Transport, Outer Membrane Porin